Reaction: holo [BryP acyl-carrier protein] (MNXM1089688) + malonyl-CoA (MNXM1106093) = malonyl-[BryP acyl-carrier protein] (MNXM1089781) + CoA (MNXM727276)
Mass and charge balanced.
Compounds:
- holo [BryP acyl-carrier protein] (MNXM1089688; metacycM:BryP-ACP), C14H25N3O8PS*2, charge -1, SMILES [*]N[C@@H](COP(=O)([O-])OCC(C)(C)[C@@H](O)C(=O)NCCC(=O)NCCS)C([*])=O
- malonyl-CoA (MNXM1106093; chebi:57384), C24H33N7O19P3S, charge -5, SMILES CC(C)(COP(=O)([O-])OP(=O)([O-])OC[C@H]1O[C@@H](N2C=NC3=C2N=CN=C3N)[C@H](O)[C@@H]1OP(=O)([O-])[O-])[C@@H](O)C(=O)NCCC(=O)NCCSC(=O)CC(=O)[O-]
- malonyl-[BryP acyl-carrier protein] (MNXM1089781; metacycM:Malonyl-BryP-ACP), C17H26N3O11PS*2, charge -2, SMILES [*]N[C@@H](COP(=O)([O-])OCC(C)(C)[C@@H](O)C(=O)NCCC(=O)NCCSC(=O)CC(=O)[O-])C([*])=O
- CoA (MNXM727276; chebi:57287), C21H32N7O16P3S, charge -4, SMILES CC(C)(COP(=O)([O-])OP(=O)([O-])OC[C@H]1O[C@@H](N2C=NC3=C2N=CN=C3N)[C@H](O)[C@@H]1OP(=O)([O-])[O-])[C@@H](O)C(=O)NCCC(=O)NCCS

The same reaction in each source database:
- MetaCyc: malonyl-CoA + holo [BryP acyl-carrier protein] => coenzyme A + malonyl-[BryP acyl-carrier protein]

Names: [acyl-carrier-protein] S-malonyltransferase
EC numbers: 2.3.1.39 ([acyl-carrier-protein] S-malonyltransferase)
Source identifiers: MetaCyc RXN-20482
MetaNetX MNXR164845
